Glycerolipid metabolism; rn00564 Glycerophospholipid metabolism; rn01100 Metabolic pathways in Acinetobacter baumannii ATCC 19606 = CIP 70.34 = JCM 6841
Subsystem of Curated model of A. baumannii ATCC 19606 (BioModels MODEL2406250008), a genome-scale metabolic model of Acinetobacter baumannii ATCC 19606 = CIP 70.34 = JCM 6841. It holds 2 reactions and 2 genes.

- 1,2-Diacyl-sn-glycerol + ATP -> ADP + Phosphatidate in the cytoplasm. ATP:1,2-diacylglycerol 3-phosphotransferase (EC 2.7.1.107), encoded by PROKKA_01938.
- CoA + Phosphatidate <-> Acyl-CoA + 1-Acyl-sn-glycerol 3-phosphate in the cytoplasm. acyl-CoA:1-acyl-sn-glycerol-3-phosphate 2-O-acyltransferase (EC 2.3.1.51), encoded by PROKKA_02383.

Genes: PROKKA_01938, PROKKA_02383